Regulator: SLN
Type: protein
Organism: Homo sapiens
Identifier: O00631
Protein name: Sarcolipin

Targets:
- SLN down-regulates the activity of ATP2A1 by binding. PMID 28487373
- SLN down-regulates the activity of ATP2A2 by binding. PMID 23455424